Relations of Homo sapiens GRB2 in NCI Pathway Interaction Database, through Pathway Commons
Pathway Commons derived these pairs by rule from the database's reactions. Any PMIDs belong to those reactions, and may not test the pair.

GRB2 catalyses a step that follows the step catalysed by PIP5K1B [PMID 1372019, 1374290, 1374684, 1376928, 1381348, 1599430 and 180 more]; PIP5K1C [PMID 1372019, 1374290, 1374684, 1376928, 1381348, 1599430 and 180 more]; PITPNA [PMID 1652056, 7982920, 8052307, 9029085, 9307042, 9593664 and 24 more].